Reaction: 3-dehydro-4alpha-methylzymosterol + CO2 = 4beta-methylzymosterol-4alpha-carboxylate
Not balanced or not checked.

The same reaction in each source database:
- ModelSEED: 4alpha-Methylzymosterol-4-carboxylate = CO2 + H+ + 3-Keto-4-methylzymosterol

Names: RXN3O-4107.c

Source identifiers: ModelSEED rxn28841
MetaNetX MNXR178560
